A lipid-related gene of Rattus norvegicus (LIPID MAPS Proteome Database).

Summary: binds prostaglandin E2 and induces increased cAMP; may play a role in skeletal growth [RGD, Feb 2006]
Function: Receptor for prostaglandin E2 (PGE2). The activity of this receptor is mediated by G(s) proteins that stimulate adenylate cyclase. The subsequent raise in intracellular cAMP is responsible for the relaxing effect of this receptor on smooth muscle (By similarity)
Similarity: Belongs to the G-protein coupled receptor 1 family
Subcellular Location: Cell membrane; Multi-pass membrane protein.
KEGG pathways: cAMP signaling pathway; Inflammatory mediator regulation of TRP channels; Neuroactive ligand-receptor interaction
Reactome pathways: Class A/1 (Rhodopsin-like receptors); Eicosanoid ligand-binding receptors; G alpha (s) signalling events; GPCR downstream signaling; GPCR ligand binding; Prostanoid ligand receptors; Signaling by GPCR; Signal Transduction
GO function: prostaglandin E receptor activity (IDA)
GO process: adenylate cyclase-activating G-protein coupled receptor signaling pathway (IEA); cellular response to prostaglandin E stimulus (IEA); regulation of cell proliferation (IEA); response to lipopolysaccharide (IEA); skeletal system development (NAS)
GO component: integral component of membrane (IEA); plasma membrane (IEA)
Domains: G protein-coupled receptor, rhodopsin-like; GPCR, rhodopsin-like, 7TM; Prostanoid EP2 receptor; Prostanoid receptor

Together, these records describe Ptger2, prostaglandin E receptor 2 (subtype EP2) (Rattus norvegicus).